Organism: Arabidopsis thaliana
Source: AraCyc PMN 17

Reaction steps:
1. an alkenyl-glucosinolate + H2O => a thiohydroximate-O-sulfate with a terminal alkene + D-glucopyranose (EC 3.2.1.147)
   no enzyme is linked to this step in the database
2. a thiohydroximate-O-sulfate with a terminal alkene => an epithionitrile + sulfate + H+ (EC 4.8.1.6)
   enzyme: epithiospecifier protein, encoded by AT1G54040; evidence: PMID 11752388, 15845404. Note: An ESP cDNA from Arabidopsis thaliana, ecotype Columbia, was heterologously expressed in E. coli. The un-purified protein was then assayed in the presence of myrosinase. The Arabidopsis ESP catalyzes the conversion of alkenylglucosinolates to epithionitriles, whereas nonalkenylglucosinolates were converted to simple nitriles. The enzyme activity is not dependent on Fe2+, although Fe2+ can increase nitrile formation. Without Fe2+, the formation of epithionitriles was 75% of the maximum. 37% enzyme activity was retained in the presence of 1 mM EDTA [PMID 11752388]. In another report [PMID 15845404], the recombinant ESP is ferrous ion dependent. The discrepancy of the observations is not clear. Ectopic expression of this cDNA in Col-5 background significantly changed the profile of glucosinolate hydrolysis products in this ecotype. The wild type Col-5 produces mostly isothiocynates, whereas the transformed plants produce significant amounts of nitriles [PMID 15845404]. The ESP allele in ecotype Col, although has identical coding sequences as the functional Landsberg erecta allele, is naturally non-expressed in the Columbia background due to a deletion in the promotor region.
3. an aliphatic glucosinolate + H2O => a thiohydroximate-O-sulfate + D-glucopyranose (EC 3.2.1.147)
   no enzyme is linked to this step in the database
4. a thiohydroximate-O-sulfate => a nitrile + sulfate + sulfur(0) + H+ (EC 4.8.1.5)
   enzyme: nitrile-specifier protein, encoded by AtNSP4 (AT3G16410), AtNSP3 (AT3G16390), AtNSP2 (AT2G33070), AtNSP5 (AT5G48180), AtNSP1 (AT3G16400); evidence: PMID 18987211. Note: Nitrile-specifier proteins (NSP) are independent of epithio-specifier proteins (ESP) in simple nitrile formation. There are five functional NSPs in the Arabidopsis genome. In vitro assay indicated that they act upon both aliphatic and aromatic glucosinolates. Indole glucosinolates were not tested in the study[PMID 18987211].
   enzyme: epithiospecifier protein, encoded by AT1G54040; evidence: PMID 11752388, 15845404. Note: An ESP cDNA from Arabidopsis thaliana, ecotype Columbia, was heterologously expressed in E. coli. The un-purified protein was then assayed in the presence of myrosinase. The Arabidopsis ESP catalyzes the conversion of alkenylglucosinolates to epithionitriles, whereas nonalkenylglucosinolates were converted to simple nitriles. The enzyme activity is not dependent on Fe2+, although Fe2+ can increase nitrile formation. Without Fe2+, the formation of epithionitriles was 75% of the maximum. 37% enzyme activity was retained in the presence of 1 mM EDTA [PMID 11752388]. In another report [PMID 15845404], the recombinant ESP is ferrous ion dependent. The discrepancy of the observations is not clear. Ectopic expression of this cDNA in Col-5 background significantly changed the profile of glucosinolate hydrolysis products in this ecotype. The wild type Col-5 produces mostly isothiocynates, whereas the transformed plants produce significant amounts of nitriles [PMID 15845404]. The ESP allele in ecotype Col, although has identical coding sequences as the functional Landsberg erecta allele, is naturally non-expressed in the Columbia background due to a deletion in the promotor region.
   enzyme: thiohydroximate-O-sulfate sulfate/sulfur-lyase (nitrile-forming), encoded by AT3G07720
5. a glucosinolate + H2O => a thiohydroximate-O-sulfate + D-glucopyranose (EC 3.2.1.147)
   enzyme: thioglucosidase, encoded by AT5G48375, AT1G51490
   enzyme: myrosinase, encoded by TGG5 (AT1G51470), TGG4 (AT1G47600), PEN2 (AT2G44490)
   enzyme: myrosinase, encoded by TGG1 (AT5G26000), TGG2 (AT5G25980); evidence: PMID 16640593. Note: The Arabidopsis genome has a family of six myrosinase genes. Myrosinase function is only known for TGG1 and TGG2. TGG1 and TGG2 appear to be functionally redundant. Single mutation of either one of them does not show any difference from the wild type plants in glucosinolate breakdown, when induced by tissue damage. However, double mutant of TGG1 and TGG2 has undetectable myrosinase activity. The developmental decreases of glucosinolate during senescence and germination are independent of TGG1 and TGG2. The Arabidopsis TGG1 and TGG2 myrosinases are soluble proteins.
6. a thiohydroximate-O-sulfate => an isothiocyanate + sulfate + H+ (spontaneous)

Genes (14): ESP, NSP4, NSP3, NSP2, AT3G07720, NSP5, NSP1, TGG3, BGLU35, TGG1, BGLU36, BGLU34, PEN2, TGG2

Pathway name: glucosinolate activation

Identifier: PWY-5267
Pathway class: Metabolic Clusters; Glucosinolate Activation
References: PMID 15860423, 16406306, 11752388, 16640593, 18458837, 34444909, 32084341

Summary:
Supporting evidence for this pathway in Arabidopsis thaliana col: The expected taxonomic range of the pathway includes Arabidopsis thaliana col, and, enzyme(s) that catalyzes one or more of the key reactions in this pathway were predicted in Arabidopsis thaliana col. Summary from MetaCyc: Glucosinolates are substituted β-thioglucoside N-hydroxysulfates, formed by certain planst from any one of eight amino acids, namely, alanine, valine, leucine, isoleucine, phenylalanine, methionine, tyrosine and tryptophan. Over 115 naturally occurring glucosinolates have been identified [PMID 18458837]. Much of the diversity amongst glucosinolates arises from the addition of different sized alkyl groups to the side chain of the amino acids, principally valine, phenylalanine and methionine. Glucosinolates are found prominently in the order Brassicaceae, which includes cabbage, mustard, oilseed rape, broccoli, and the model plant Arabidopsis, and are responsible for the typical sharp taste and odor of these plants. The glucosinolates are hydrolyzed by the plant to compounds that are toxic to herbivores, and play an important role in plant defense. The hydrolysis of is catalyzed by myrosinases (EC 3.2.1.147), enzymes that are physically segregated from glucosinolates within the intact plant in specialized myrosin cells, and are brought into contact by tissue damage. The products of the myrosinase reaction are unstable thiohydroximate-O-sulfates that decompose to different types of products, including nitriles, isothiocyanates, thiocyanates, oxazolidine-2-thiones, and epithionitriles. The type of product(s) that form depends on the the chemical nature of the side chain of the parent glucosinolate and the presence of different enzymes. Folowing the hydrolysis of the glucose moiety, glucosinolates with aliphatic side chains generally decompose spontaneously to yield isothiocyanates at a neutral pH, and in the absence of other enzymes (as in some Capparales species), isothiocynates are the only breakdown products [PMID 11752388]. However, acidic pH or the presence of Fe2+ ions favors the production of nitriles. In some plants additional proteins are involved in glucosinolate hydrolysis. The presence of EC 4.8.1.5 (NSP) results in conversion of thiohydroximate-O-sulfates to bioactive nitriles. The presence of EC 4.8.1.6 (ESP) results in conversion to either nitriles or epithionitriles, depending on the substrate [PMID 11752388]. If the parent glucosinolate possessed a terminal alkene group, epithionitriles are formed (by transfer of the sulfur atom from the basic glucosinolate backbone to the terminal alkene residue of the side chain), whereas other glucosinolates are converted to simple nitriles [PMID 4130022, 11752388, 15845404]. In one documented case the presence of EC 4.8.1.7 (TFP) results in formation of thiocyanates. Conversion of glucosinolates to isothiocyanates has also been observed in bacterial members of the gut microbiota [PMID 34444909]. The first isolation of bacterial myrosinase was made already in 1974. In 2016 two more bacterial myrosinases were isolated, one of which was reported to belong to the glycohydrolase 3 (GH3) family [PMID 26820976]. Several genes encoding the bacterial myrosinase enzymes have been identified in Bacteroides thetaiotaomicron, although their exact function is still not completely known [PMID 32084341].
